EC 2.5.1.103: presqualene diphosphate synthase

Reaction catalysed:
- 2 (2E,6E)-farnesyl diphosphate = presqualene diphosphate + diphosphate
Comments:
- Isolated from the green alga Botryococcus braunii BOT22.
- Unlike EC 2.5.1.21, where squalene is formed in one step from farnesyl diphosphate, in this alga the intermediate presqualene diphosphate is generated and released by this enzyme.
- This compound is then converted into either squalene (by EC 1.3.1.96) or botryococcene (EC 1.3.1.97).
Class: Transferases (EC 2.-.-.-) > Transferring alkyl or aryl groups, other than methyl groups (EC 2.5.-.-) > Transferring alkyl or aryl groups, other than methyl groups (EC 2.5.1.-)
Rhea reactions: 2 (2E,6E)-farnesyl diphosphate = presqualene diphosphate + diphosphate (RHEA:22672)
Cofactors recorded on its proteins: Mg(2+) (1)
Pathways recorded on its proteins:
- Secondary metabolite biosynthesis; hopanoid biosynthesis (3)

Swiss-Prot proteins (4 in 4 organisms):
- Botryococcus braunii (Green alga): SSL-1 (G0Y286)
- Rhodopseudomonas palustris (strain ATCC BAA-98 / CGA009): hpnD (Q6N3F2)
- Sinorhizobium fredii (strain NBRC 101917 / NGR234): NGR_a00440 (P55350)
- Zymomonas mobilis subsp. mobilis (strain ATCC 31821 / ZM4 / CP4): hpnD (H2VFR7)
